# ArgR regulon

Organism: Bacteroides eggerthii DSM 20697
Source: RegPrecise 3
Regulator type: Transcription factor
Regulation mode: repressor
Size: 7 genes in 1 operons
Method: comparative genomics reconstruction; positions are relative to the first gene's start codon

Regulated operons:
- argR-argA2-argG-BACEGG_03658-argC-BACEGG_03656-argD. Site: TAAGAATAATTATACAGA at -21 (score 5.9). Genes: argR (BACEGG_03661): Arginine regulatory protein ArgR; argA2 (BACEGG_03660): Predicted N-succinyl-L-glutamate synthase (EC 2.3.1.-); argG (BACEGG_03659): Argininosuccinate synthase (EC 6.3.4.5); BACEGG_03658: hypothetical protein; argC (BACEGG_03657): N-acetyl-gamma-glutamyl-phosphate reductase (EC 1.2.1.38); BACEGG_03656: hypothetical protein; argD (BACEGG_03655): Acetylornithine aminotransferase (EC 2.6.1.11).

Biological process: Arginine biosynthesis
Effector: Arginine
Regulator family: ArgR
Regulator locus tag: BACEGG_03661
Regulog: ArgR - Bacteroidaceae
